DHRS2 (dehydrogenase/reductase (SDR family) member 2)
Signalling relations curated in SPIKE. Organism: Homo sapiens.

Interacts with: GAPDH (Y2H) [PMID 17145710]; RPS3A (Y2H) [PMID 17145710]; HNRNPA1 (Y2H) [PMID 17145710]; VDAC3 (Y2H) [PMID 17145710]; VDAC2 (Y2H) [PMID 17145710]; VDAC1 (Y2H) [PMID 17145710]; PHB1 (Y2H) [PMID 17145710]; EEF1B2 (Y2H) [PMID 17145710]; ACTB (Y2H) [PMID 17145710]